Pathway figure: In planta Female Flower Agroinfiltration Alters the Cannabinoid Composition in Industrial Hemp (Cannabis sativa L.)
Paper: In planta Female Flower Agroinfiltration Alters the Cannabinoid Composition in Industrial Hemp (Cannabis sativa L.). Michihito Deguchi, et al. Front Plant Sci. 2022;13:921970. PMC9356322, F1

Caption: The schematic pathway of phytocannabinoid synthesis and target genes in hemp.
